# GABRA2+GABRB1+GABRG2
Organism: Homo sapiens
Identifier: complex of P18505_P18507_P47869

Regulation collected from pathway and interaction resources:
- CAV3+DAG1+DMD+DTNA+DTNB+LAMA2+NOS1+SGCA+SGCB+SGCD+SGCG+SNTA1+SNTB1+SNTB2+SNTG1+SNTG2 complex activates GABRA2+GABRB1+GABRG2 [SIGNOR; PMID 22626542]

Intercellular roles and location: cell surface, ion channel, plasma membrane, receptor, transmembrane, transporter